Text mining of the figure suggests these Homo sapiens genes: PAM, LRIT1, SHCBP1, SERPINA3, ACTG1, ACTG2, FHL5, ACOT7, ACTBL2, POTEKP, POTEM, PRDX6, PRDX5

Caption: A schematic diagram showing the phenylpropanoid biosynthesis pathway in ramie leaves. In this scheme, different metabolites are displayed within dashed boxes that form a heat map. Differentially expressed genes are shown next to their corresponding enzymes as heat maps. The gene scale corresponds to the relative levels of transcription of the enzymes
Paper: Molecular Mechanisms Regulating Phenylpropanoid Metabolism in Exogenously-Sprayed Ethylene Forage Ramie Based on Transcriptomic and Metabolomic Analyses. Hongdong Jie, et al. Plants (Basel). 2023 Nov;12(22). PMC10675582, F9
Pathway figure: Schematic diagram showing the phenylpropanoid biosynthesis pathway in ramie leaves
